Organism: Homo sapiens
Source: PhosphoSitePlus regulatory sites

Modified sites with a known effect (1):
- S883 phosphorylation: EIAGKKIsMKETKEL | function: intracellular localization | PMID 16467138

Protein: ARFGEF1 (ARF guanine nucleotide exchange factor 1)
Protein type: GEF; GEF, ARF; Nucleolus
UniProt: Q9Y6D6
